pdcd2 (ZFIN:ZDB-GENE-040426-1236)
GO-CAM causal activity model. Organism: Danio rerio.

Annotated activities:
- pdcd2 acts causally upstream of or within erythrocyte differentiation [mutant phenotype: PMID 22800338]
- pdcd2 acts causally upstream of or within regulation of mitotic nuclear division [mutant phenotype: PMID 22800338]
- pdcd2 acts causally upstream of or within hematopoietic stem cell differentiation [mutant phenotype: PMID 22800338]